Thiadiazin
KEGG compound C18628
Also called: Milneb

## Properties
  Formula: C12H22N4S4
  Exact mass: 350.0727
  Mol weight: 350.5899

## Classification
  Pesticides > Pesticides > Fungicides > Dithiocarbamate fungicides

## Cross-references
  CAS: 3773-49-7
  PubChem: 124489302
  ChEBI: 81872
